Organism: Homo sapiens

Regulation collected from pathway and interaction resources:
- EZH2 (Histone-lysine N-methyltransferase EZH2) represses transcription of [this gene product] [TransmiR; PMID 24132643, 25890085]
- HIF1A (Hypoxia-inducible factor 1-alpha) induces transcription of [this gene product] [TransmiR; PMID 24517586, 27783707]
- EPAS1 (Endothelial PAS domain-containing protein 1) induces transcription of [this gene product] [TransmiR; PMID 24517586]
- FOXO3 (Forkhead box protein O3) induces transcription of [this gene product] [TransmiR; PMID 23416459]
- GATA6 (Transcription factor GATA-6) represses transcription of [this gene product] [TransmiR; PMID 25950484]
- HDAC3 (Histone deacetylase 3) represses transcription of [this gene product] [TransmiR; PMID 26432290]
- MYC (Myc proto-oncogene protein) represses transcription of [this gene product] [TransmiR; PMID 18066065]
- NCOR1 (Nuclear receptor corepressor 1) represses transcription of [this gene product] [TransmiR; PMID 26432290]
- SMAD2 (SMAD family member 2) represses transcription of [this gene product] [TransmiR; PMID 26432290]
- SMAD3 (SMAD family member 3) represses transcription of [this gene product] [TransmiR; PMID 26432290]

Target: hsa-miR-30d-5p
Identifier: MIMAT0000245